MNXR202665: reaction in the MetaNetX namespace

Reaction: (2S)-2-(furan-3-yl)-2-hydroxyacetonitrile = furan-3-carbaldehyde + hydrogen cyanide
Mass and charge balanced.
Compounds:
- (2S)-2-(furan-3-yl)-2-hydroxyacetonitrile (MNXM1379845; chebi:197362), C6H5NO2, charge 0, SMILES N#C[C@@H](O)C1=COC=C1
- furan-3-carbaldehyde (MNXM150891; chebi:87609), C5H4O2, charge 0, SMILES O=CC1=COC=C1
- hydrogen cyanide (MNXM727657; chebi:18407), CHN, charge 0, SMILES [H]C#N

The same reaction in each source database:
- Rhea 77463: furan-3-carbaldehyde + hydrogen cyanide = (2S)-2-(furan-3-yl)-2-hydroxyacetonitrile
